IFT172 (intraflagellar transport 172 homolog (Chlamydomonas))
Signalling relations curated in SPIKE. Organism: Homo sapiens.

- Interacts with: LHX4 [PMID 10788441]; LHX3 [PMID 10788441]